Therapeutic Potential of Emerging NAD+-Increasing Strategies for Cardiovascular Diseases
Therapeutic Potential of Emerging NAD+-Increasing Strategies for Cardiovascular Diseases. Noemi Rotllan, et al. Antioxidants (Basel). 2021 Dec;10(12):1939. PMC8750485, F1

NAD+ precursor metabolism and NAD+-consuming enzymes. Tryptophan, NA, NAM, and NR can be used by different pathways to obtain NAD+. NAD+ formation can be obtained de novo from tryptophan. The first step relies in the conversion of tryptophan to N-formylkynurenine by either indoleamine 2,3-dioxygenase (IDO) or tryptophan 2,3-dioxygenase (TDO). N-formylkynurenine can be converted into quinolinic acid and NAD+ thereafter. NAD+ synthesis from NA is initiated by the NA phosphoribosyltransferase (NPRT), which uses phosphoribosyl pyrophosphate (PRPP) to form NAMN prior to NAD+ synthesis (Preiss-Handler pathway). Finally, the synthesis of NAD+ can be also possible using NAM or NR via the Salvage pathway. This pathway just needs 2 steps for each precursor. NAM is converted by the rate-limiting nicotinamide phosphoribosyltransferase (NAMPT) to form NMN, also using PRPP as a co-substrate. NMN can be also formed by NR phosphorylation through the action of NR kinases (NRK1-2). Finally, the conversion of NMN to NAD+ is eventually catalyzed by cellular NMN adenylyl transferase (NMNAT1-3) enzymes. Abbreviations used were: 3HAO: 3-hydroxyanthranilate 3,4-dioxygenase; IDO: indoleamine 2,3-dioxygenase; KMO: kynureine monooxygenase; KYNU: kynureinase; NAD: nicotinamide adenine dinucleotide; NA: nicotinic acid; NAM: nicotinamide; NMN: nicotinamide mononucleotide; Nampt: nicotinamide phosphoribosyltransferase; Nnmat: nicotinamide mononucleotide adenylyltransferase; NR: nicotinamide riboside; Nrk1/2: NR kinase 1, 2; Nmat: nicotinate mononucleotide adenyltransferase; Nprt: nicotinate phosphoribosyl-transferase; Nnmt: nicotinamide methyltransferase; TDO: tryptophan 2,3-dioxygenase.

Candidate Homo sapiens genes, from OCR of the figure and alias matching: KMO, KYNU, NAMPT, NNMT, SARM1
